CCDC33 (coiled-coil domain containing 33)
Signalling relations curated in SPIKE. Organism: Homo sapiens.

Interacts with: DVL2 (Y2H) [PMID 16189514, 17145710]; CALCOCO2 (Y2H) [PMID 16189514, 17145710]; FXR2 (Y2H) [PMID 16189514]; HGS (Y2H) [PMID 16189514, 17145710]; TSC22D4 (Y2H) [PMID 16189514, 17145710]; HOOK2 (Y2H) [PMID 16189514, 17145710]; ZBTB8A (Y2H) [PMID 16189514, 17145710]; USHBP1 (Y2H) [PMID 17145710]; KHDRBS3 (Y2H) [PMID 16189514, 17145710]; EHMT2 (Y2H) [PMID 16189514, 17145710]; NECAB2 (Y2H) [PMID 16189514]; ZNRD2 (Y2H) [PMID 16189514, 17145710]; TRAF2 (Y2H) [PMID 16189514, 17145710]; UBQLN4 (Y2H) [PMID 16713569, 17145710]; PLSCR1 (Y2H) [PMID 16189514, 17145710]; NINL (Y2H) [PMID 16189514]; RBMX (Y2H) [PMID 16189514, 17145710]; CCDC85B (Y2H) [PMID 16189514]; RAD54B (Y2H) [PMID 16189514, 17145710]